Reaction: Gibberellin A9 (MNXM1364193) + NAD(P)H (MNXM162231) + O2 (MNXM735438) = NAD(P) (MNXM137) + 16alpha, 17-epoxy gibberellin A9 (MNXM741718) + H2O (WATER)
Not balanced or not checked.
Compounds:
- Gibberellin A9 (MNXM1364193; keggC:C11863), C19H24O4, charge 0, SMILES C=C1C[C@]23C[C@H]1CC[C@H]2[C@@]12CCC[C@](C)(C(=O)O1)[C@H]2[C@@H]3C(=O)O
- NAD(P)H (MNXM162231; metacycM:NADH-P-OR-NOP), C21H26N7O14P2*, charge -2, SMILES [*]O[C@@H]1[C@H](O)[C@@H](COP(=O)([O-])OP(=O)([O-])OC[C@H]2O[C@@H](N3C=CCC(C(N)=O)=C3)[C@H](O)[C@@H]2O)O[C@H]1N1C=NC2=C1N=CN=C2N
- O2 (MNXM735438; chebi:15379), O2, charge 0, SMILES O=O
- NAD(P) (MNXM137; metacycM:NAD-P-OR-NOP), C21H25N7O14P2*, charge -1, SMILES [*]O[C@@H]1[C@H](O)[C@@H](COP(=O)([O-])OP(=O)([O-])OC[C@H]2O[C@@H]([N+]3=CC=CC(C(N)=O)=C3)[C@H](O)[C@@H]2O)O[C@H]1N1C=NC2=C(N)N=CN=C21
- 16alpha, 17-epoxy gibberellin A9 (MNXM741718; metacycM:CPD-12354), C19H23O5, charge -1, SMILES C[C@@]12CCC[C@@]3(OC1=O)[C@@H]1CC[C@@H]4C[C@]1(CC41CO1)[C@@H](C(=O)[O-])[C@@H]32
- H2O (WATER; mnx:WATER), H2O, charge 0, SMILES [H]O[H]

The same reaction in each source database:
- ModelSEED: O2 + H+ + Gibberellin A9 + NADH-P-OR-NOP = H2O + 16alpha, 17-epoxy GA9 + NAD-P-OR-NOP

Names: RXN-11388.c; RXN-11388.r
EC numbers: 1.14.-.-
Source identifiers: ModelSEED rxn21766, ModelSEED rxn21769
MetaNetX MNXR176012
